E2F4-p107-cyclinE complex

Organism: Homo sapiens

Subunits
G1/S-specific cyclin-E1 (CCNE1, UniProt P24864). Essential for the control of the cell cycle at the G1/S (start) transition.
Transcription factor E2F4 (E2F4, UniProt Q16254). Transcription activator that binds DNA cooperatively with DP proteins through the E2 recognition site, 5'-TTTC[CG]CGC-3' found in the promoter region of a number of genes whose products are involved in cell cycle regulation or in DNA replication. The DRTF1/E2F complex functions in the control of cell-cycle progression from G1 to S phase. E2F4 binds with high affinity to RBL1 and RBL2. In some instances can also bind RB1. Specifically required for multiciliate cell differentiation: together with MCIDAS and E2F5, binds and activate genes required for centriole biogenesis.
Retinoblastoma-like protein 1 (RBL1, UniProt P28749). Key regulator of entry into cell division. Directly involved in heterochromatin formation by maintaining overall chromatin structure and, in particular, that of constitutive heterochromatin by stabilizing histone methylation. Recruits and targets histone methyltransferases SUV420H1 and SUV420H2, leading to epigenetic transcriptional repression. Controls histone H4 'Lys-20' trimethylation. Probably acts as a transcription repressor by recruiting chromatin-modifying enzymes to promoters. Potent inhibitor of E2F-mediated trans-activation. Forms a complex with adenovirus E1A and with SV40 large T antigen. May bind and modulate functionally certain cellular proteins with which T and E1A compete for pocket binding. May act as a tumor suppressor.